Pyridoxal 5'-phosphate biosynthesis in Mycobacterium sp. (strain KMS)

Class: Cofactor biosynthesis

Member: Pyridoxal 5'-phosphate synthase subunit PdxT, gene pdxT (Mkms_2297), UniProt A1UF87, EC 4.3.3.6, 3.5.1.2
  aldehydo-D-ribose 5-phosphate + D-glyceraldehyde 3-phosphate + L-glutamine = pyridoxal 5'-phosphate + L-glutamate + phosphate + 3 H2O + H(+) [RHEA:31507]
  L-glutamine + H2O = L-glutamate + NH4(+) [RHEA:15889]
  Function: Catalyzes the hydrolysis of glutamine to glutamate and ammonia as part of the biosynthesis of pyridoxal 5'-phosphate. The resulting ammonia molecule is channeled to the active site of PdxS.
  Evidence for the pathway: by sequence model
